Pathway: UMP biosynthesis via salvage pathway
Organism: Sulfurisphaera tokodaii (strain DSM 16993 / JCM 10545 / NBRC 100140 / 7) (Sulfolobus tokodaii)

Class: Pyrimidine metabolism

Sub-pathway: UMP from uracil
Step 1 of 1: Uracil phosphoribosyltransferase, gene upp (STK_02810), UniProt Q975Z7, EC 2.4.2.9
  UMP + diphosphate = 5-phospho-alpha-D-ribose 1-diphosphate + uracil [RHEA:13017]
  Cofactors: Mg(2+)
  Regulation: Allosterically activated by GTP.
  Evidence for the pathway: by sequence model
